Mapkap1 (MGI:MGI:2444554)
GO-CAM causal activity model. Organism: Mus musculus.

Annotated activities:
- Mapkap1 has protein binding; input Mtor; occurs in metanephros [physical interaction: PMID 21413931]
- Mapkap1 has protein binding; occurs in metanephros [physical interaction: PMID 21413931]